Pathway: trehalose biosynthesis
Organism: Thermoproteus tenax (strain ATCC 35583 / DSM 2078 / JCM 9277 / NBRC 100435 / Kra 1)

Class: Glycan biosynthesis

Member: Bifunctional trehalose-6-phosphate synthase/phosphatase, gene tpsp (TTX_1304), UniProt G4RK44, EC 2.4.1.15, 3.1.3.12
  D-glucose 6-phosphate + UDP-alpha-D-glucose = alpha,alpha-trehalose 6-phosphate + UDP + H(+) [RHEA:18889] PMID:23626675
  alpha,alpha-trehalose 6-phosphate + H2O = alpha,alpha-trehalose + phosphate [RHEA:23420] PMID:23626675
  Cofactors: Mg(2+)
  Function: Bifunctional enzyme which catalyzes the transfer of glucose from UDP-alpha-D-glucose to glucose-6-phosphate to form trehalose-6-phosphate (Tre6P) and removes the phosphate from Tre6P to produce free trehalose.
  Evidence for the pathway: experimental (PMID:23626675)
